# AATF (apoptosis antagonizing transcription factor)

Organism: Homo sapiens
Source: PhosphoSitePlus regulatory sites

Modified sites with a known effect (7):
- S143 phosphorylation: SKKSRSHsAKTPGFS | function: protein stabilization; molecular association, regulation | process: apoptosis, inhibited; transcription, altered | protein binding: NFkB-p65 (induced) | other binding: DNA (induced) | PMID 17157788
- S189 phosphorylation: EGDDAEDsQGESEED | function: protein stabilization; molecular association, regulation | process: apoptosis, inhibited; transcription, altered | protein binding: NFkB-p65 (induced) | other binding: DNA (induced) | PMID 17157788
- S320 phosphorylation: NAGSEEIsSEDDELV | domain AATF-Che1 | function: acetylation | process: chromatin organization, altered; cell growth, induced; transcription, induced | protein binding: H3 (induced) | note: induces histone acetylation | PMID 34266450
- S321 phosphorylation: AGSEEISsEDDELVE | domain AATF-Che1 | function: acetylation | process: chromatin organization, altered; cell growth, induced; transcription, induced | protein binding: H3 (induced) | note: induces histone acetylation | PMID 34266450
- T366 phosphorylation: FTVYRNRtLQKWHDK | domain AATF-Che1 | function: molecular association, regulation; intracellular localization | process: apoptosis, inhibited | protein binding: MRLC3 (disrupted) | note: nuclear translocation | PMID 22909821
- S477 phosphorylation: ELIERKTsSLDPNDQ | domain TRAUB | function: protein stabilization; molecular association, regulation | process: apoptosis, inhibited; transcription, altered | protein binding: NFkB-p65 (induced) | other binding: DNA (induced) | PMID 17157788
- S510 phosphorylation: KKVDRKAsKGRKLRF | domain TRAUB | function: protein stabilization; molecular association, regulation | process: apoptosis, inhibited; transcription, altered | protein binding: NFkB-p65 (induced) | other binding: DNA (induced) | PMID 17157788

Protein type: Nucleolus; RNA-binding; Transcription factor
UniProt: Q9NY61
